Bupropion (cpd04214) in ModelSEED biochemistry

formula C13H19ClNO, charge 1, mass 240.0; SMILES CC([NH2+]C(C)(C)C)C(=O)c1cccc(Cl)c1; InChIKey SNPPWIUOZRMYNY-UHFFFAOYSA-O

Synonyms: (+-)-1-(3-chlorophenyl)-2-((1,1-dimethylethyl)amino)-1-propanone; (-)-2-(tert-butylamino)-3'-chloropropiophenone; 1-propanone, 1-(3-chlorophenyl)-2-((1,1-dimethylethyl)amino)-,(+-)-; alpha-(tert-butylamino)-m-chloropropiophenone; amfebutamonum

KEGG C06860; MetaCyc CPD-3481

Formed in:
- R,R-threo-hydrobupropion => 2 H+ + Bupropion (rxn26842)
- R,S-hydrobupropion => 2 H+ + Bupropion (rxn26843)
- Acceptor + R,R-threo-hydrobupropion <=> Bupropion + Donor-H2 (rxn41119)
- Acceptor + R,S-hydrobupropion <=> Bupropion + Donor-H2 (rxn47380)
Consumed in:
- O2 + Bupropion + Reduced-Flavoproteins <=> H2O + H+ + hydroxybupropion + Oxidized-Flavoproteins (rxn26840, EC 1.14.14.1)
- Bupropion => 3-chlorobenzoate (rxn26844)
- O2 + Bupropion + Reduced flavin <=> H2O + H+ + Flavin + hydroxybupropion (rxn42799)